OST-B complex
Type: complex
Organism: Homo sapiens
Identifier: SIGNOR-C536
Members: RPN1, RPN2, OST4, DDOST, TMEM258, DAD1, MLEC, STT3B, MAGT1

Curated causal relations that act on it:
DAD1 (Dolichyl-diphosphooligosaccharide--protein glycosyltransferase subunit DAD1) is a component of OST-B complex (complex).
  Evidence (PMID 31831667; Homo sapiens): Oligosaccharyltransferase (OST) catalyzes the transfer of a high-mannose glycan onto secretory proteins in the endoplasmic reticulum. Mammals express two distinct OST complexes that act in a cotranslational (OST-A) or posttranslocational (OST-B) manner. Here, we present high-resolution cryo-electron microscopy structures of human OST-A and OST-B. Although they have similar overall architectures, structural differences in the catalytic subunits STT3A and STT3B facilitate contacts to distinct OST subunits, DC2 in OST-A and MAGT1 in OST-B. In OST-A, interactions with TMEM258 and STT3A allow ribophorin-I to form a four-helix bundle that can bind to a translating ribosome, whereas the equivalent region is disordered in OST-B.

DDOST (Dolichyl-diphosphooligosaccharide--protein glycosyltransferase 48 kDa subunit) is a component of OST-B complex (complex).
  Evidence (PMID 31831667; Homo sapiens): Oligosaccharyltransferase (OST) catalyzes the transfer of a high-mannose glycan onto secretory proteins in the endoplasmic reticulum. Mammals express two distinct OST complexes that act in a cotranslational (OST-A) or posttranslocational (OST-B) manner. Here, we present high-resolution cryo-electron microscopy structures of human OST-A and OST-B. Although they have similar overall architectures, structural differences in the catalytic subunits STT3A and STT3B facilitate contacts to distinct OST subunits, DC2 in OST-A and MAGT1 in OST-B. In OST-A, interactions with TMEM258 and STT3A allow ribophorin-I to form a four-helix bundle that can bind to a translating ribosome, whereas the equivalent region is disordered in OST-B.

MAGT1 (Dolichyl-diphosphooligosaccharide--protein glycosyltransferase subunit MAGT1) is a component of OST-B complex (complex).
  Evidence (PMID 31831667; Homo sapiens): Oligosaccharyltransferase (OST) catalyzes the transfer of a high-mannose glycan onto secretory proteins in the endoplasmic reticulum. Mammals express two distinct OST complexes that act in a cotranslational (OST-A) or posttranslocational (OST-B) manner. Here, we present high-resolution cryo-electron microscopy structures of human OST-A and OST-B. Although they have similar overall architectures, structural differences in the catalytic subunits STT3A and STT3B facilitate contacts to distinct OST subunits, DC2 in OST-A and MAGT1 in OST-B. In OST-A, interactions with TMEM258 and STT3A allow ribophorin-I to form a four-helix bundle that can bind to a translating ribosome, whereas the equivalent region is disordered in OST-B.

MLEC (Malectin) is a component of OST-B complex (complex).
  Evidence (PMID 31831667; Homo sapiens): Oligosaccharyltransferase (OST) catalyzes the transfer of a high-mannose glycan onto secretory proteins in the endoplasmic reticulum. Mammals express two distinct OST complexes that act in a cotranslational (OST-A) or posttranslocational (OST-B) manner. Here, we present high-resolution cryo-electron microscopy structures of human OST-A and OST-B. Although they have similar overall architectures, structural differences in the catalytic subunits STT3A and STT3B facilitate contacts to distinct OST subunits, DC2 in OST-A and MAGT1 in OST-B. In OST-A, interactions with TMEM258 and STT3A allow ribophorin-I to form a four-helix bundle that can bind to a translating ribosome, whereas the equivalent region is disordered in OST-B.

OST4 (Dolichyl-diphosphooligosaccharide--protein glycosyltransferase subunit 4) is a component of OST-B complex (complex).
  Evidence (PMID 31831667; Homo sapiens): Oligosaccharyltransferase (OST) catalyzes the transfer of a high-mannose glycan onto secretory proteins in the endoplasmic reticulum. Mammals express two distinct OST complexes that act in a cotranslational (OST-A) or posttranslocational (OST-B) manner. Here, we present high-resolution cryo-electron microscopy structures of human OST-A and OST-B. Although they have similar overall architectures, structural differences in the catalytic subunits STT3A and STT3B facilitate contacts to distinct OST subunits, DC2 in OST-A and MAGT1 in OST-B. In OST-A, interactions with TMEM258 and STT3A allow ribophorin-I to form a four-helix bundle that can bind to a translating ribosome, whereas the equivalent region is disordered in OST-B.

RPN1 (Dolichyl-diphosphooligosaccharide--protein glycosyltransferase subunit 1) is a component of OST-B complex (complex).
  Evidence (PMID 31831667; Homo sapiens): Oligosaccharyltransferase (OST) catalyzes the transfer of a high-mannose glycan onto secretory proteins in the endoplasmic reticulum. Mammals express two distinct OST complexes that act in a cotranslational (OST-A) or posttranslocational (OST-B) manner. Here, we present high-resolution cryo-electron microscopy structures of human OST-A and OST-B. Although they have similar overall architectures, structural differences in the catalytic subunits STT3A and STT3B facilitate contacts to distinct OST subunits, DC2 in OST-A and MAGT1 in OST-B. In OST-A, interactions with TMEM258 and STT3A allow ribophorin-I to form a four-helix bundle that can bind to a translating ribosome, whereas the equivalent region is disordered in OST-B.

RPN2 (Dolichyl-diphosphooligosaccharide--protein glycosyltransferase subunit 2) is a component of OST-B complex (complex).
  Evidence (PMID 31831667; Homo sapiens): Oligosaccharyltransferase (OST) catalyzes the transfer of a high-mannose glycan onto secretory proteins in the endoplasmic reticulum. Mammals express two distinct OST complexes that act in a cotranslational (OST-A) or posttranslocational (OST-B) manner. Here, we present high-resolution cryo-electron microscopy structures of human OST-A and OST-B. Although they have similar overall architectures, structural differences in the catalytic subunits STT3A and STT3B facilitate contacts to distinct OST subunits, DC2 in OST-A and MAGT1 in OST-B. In OST-A, interactions with TMEM258 and STT3A allow ribophorin-I to form a four-helix bundle that can bind to a translating ribosome, whereas the equivalent region is disordered in OST-B.

STT3B (Dolichyl-diphosphooligosaccharide--protein glycosyltransferase subunit STT3B) is a component of OST-B complex (complex).
  Evidence (PMID 31831667; Homo sapiens): Oligosaccharyltransferase (OST) catalyzes the transfer of a high-mannose glycan onto secretory proteins in the endoplasmic reticulum. Mammals express two distinct OST complexes that act in a cotranslational (OST-A) or posttranslocational (OST-B) manner. Here, we present high-resolution cryo-electron microscopy structures of human OST-A and OST-B. Although they have similar overall architectures, structural differences in the catalytic subunits STT3A and STT3B facilitate contacts to distinct OST subunits, DC2 in OST-A and MAGT1 in OST-B. In OST-A, interactions with TMEM258 and STT3A allow ribophorin-I to form a four-helix bundle that can bind to a translating ribosome, whereas the equivalent region is disordered in OST-B.

TMEM258 (Dolichyl-diphosphooligosaccharide--protein glycosyltransferase subunit TMEM258) is a component of OST-B complex (complex).
  Evidence (PMID 31831667; Homo sapiens): Oligosaccharyltransferase (OST) catalyzes the transfer of a high-mannose glycan onto secretory proteins in the endoplasmic reticulum. Mammals express two distinct OST complexes that act in a cotranslational (OST-A) or posttranslocational (OST-B) manner. Here, we present high-resolution cryo-electron microscopy structures of human OST-A and OST-B. Although they have similar overall architectures, structural differences in the catalytic subunits STT3A and STT3B facilitate contacts to distinct OST subunits, DC2 in OST-A and MAGT1 in OST-B. In OST-A, interactions with TMEM258 and STT3A allow ribophorin-I to form a four-helix bundle that can bind to a translating ribosome, whereas the equivalent region is disordered in OST-B.